Curated chemical-gene interactions, Comparative Toxicogenomics Database
Organism: Chrysemys picta

Interactions in context:
- the compound inhibits the reaction [[6-fluorotestosterone co-treated with Norgestrel] binds to and results in increased activity of AR protein] (PMID 33049310)
- the compound binds to and affects the activity of ESR1 protein (PMID 33049310)
- the compound binds to and results in increased activity of THRA protein (PMID 33049310)

Compound: 2,4,6-triiodophenol (MeSH C066859)
